Automatic matches of the figure's words to Homo sapiens gene names (unchecked): ADAM10, ADAM17, NOTCH1, NOTCH2, NOTCH3, NOTCH4, CSHL1, RBPJ, SMPX, NFKB1, IRF6

Caption: A schematic figure illustrating the interaction between TLR4 and Notch1 signaling pathways. The TLR4 receptor activated by LPS promotes the expression of inflammatory factors and the expression of Notch receptors and ligands through the NF-KB pathway. The increase in the expression of Notch receptors and ligands promotes the activation of the Notch signaling pathway. After activation, the Notch intra-cellular domain is released into the cytoplasm, which enhances the inflammatory response by promoting the activation of NF-KB. This study used TAK242 to block the TLR4 pathway and DAPT to block the Notch pathway. The relationship between the two pathways was investigated.
Paper: Effects of the interaction of Notch and TLR4 pathways on inflammation and heart function in septic heart. Ziyang Liu, et al. Open Life Sci. 2022;17(1):744-755. PMC9281592, F6
Pathway figure: The interaction of Notch and TLR4 pathways on inflammation and heart function in septic heart
